Organism: Chlorobium luteolum (strain DSM 273 / BCRC 81028 / 2530) (Pelodictyon luteolum)

Sub-pathway: 5-aminolevulinate from L-glutamyl-tRNA(Glu)
Step 1 of 2: Glutamyl-tRNA reductase, gene hemA (Plut_1426), UniProt Q3B2Z6, EC 1.2.1.70
  (S)-4-amino-5-oxopentanoate + tRNA(Glu) + NADP(+) = L-glutamyl-tRNA(Glu) + NADPH + H(+) [RHEA:12344]
  Evidence for the pathway: by sequence model
Step 2 of 2: Glutamate-1-semialdehyde 2,1-aminomutase, gene hemL (Plut_2038), UniProt Q3B1A1, EC 5.4.3.8
  (S)-4-amino-5-oxopentanoate = 5-aminolevulinate [RHEA:14265]
  Cofactors: pyridoxal 5'-phosphate
  Location: Cytoplasm
  Evidence for the pathway: by sequence model

Sub-pathway: coproporphyrinogen-III from 5-aminolevulinate
Step 2 of 4: Porphobilinogen deaminase, gene hemC (Plut_1427), UniProt Q3B2Z5, EC 2.5.1.61
  4 porphobilinogen + H2O = hydroxymethylbilane + 4 NH4(+) [RHEA:13185]
  Cofactors: dipyrromethane
  Evidence for the pathway: by sequence model
Step 4 of 4: Uroporphyrinogen decarboxylase, gene hemE (Plut_1992), UniProt Q3B1E7, EC 4.1.1.37
  uroporphyrinogen III + 4 H(+) = coproporphyrinogen III + 4 CO2 [RHEA:19865]
  Location: Cytoplasm
  Function: Catalyzes the decarboxylation of four acetate groups of uroporphyrinogen-III to yield coproporphyrinogen-III.
  Evidence for the pathway: by sequence model

Pathway: protoporphyrin-IX biosynthesis (porphyrin-containing compound metabolism) in Chlorobium luteolum (strain DSM 273 / BCRC 81028 / 2530) (Pelodictyon luteolum).
